Relations of Homo sapiens ATP2C1 in Comparative Toxicogenomics Database, through Pathway Commons
This database curates links between chemicals and genes. Its gene-to-gene pairs are inferred by rule, often only because both genes are linked to the same chemical, so the cited papers may not show a direct effect.

ATP2C1 has its state changed by AQP7 [PMID 11972053, 32406909]; AQP9 [PMID 11972053, 19341753, 32406909]; AS3MT [PMID 28537708, 32406909]; CTSL [PMID 23968587, 32406909]; GSTO1 [PMID 16930657, 32406909]; PNP [PMID 12928150, 19248796, 32406909]; SLCO1B1 [PMID 16479312, 32406909].
ATP2C1 is affected by 4,4'-sulfonyldiphenol [PMID 31601247]; Arsenic [PMID 25304211]; Enterolactone [PMID 19167446]; Selenium [PMID 19244175]; acrolein [PMID 32699268, 32845096]; acrylamide [PMID 32763439]; alpha-pinene [PMID 32699268]; arsenite(3-) [PMID 32406909]; bisphenol A [PMID 31601247]; carbamazepine [PMID 25979313]; cisplatin [PMID 27594783]; cobalt dichloride [PMID 19376846]; copper(II) sulfate [PMID 19549813, 20599845, 21595052]; coumestrol [PMID 19167446]; fulvestrant [PMID 31601247]; ivermectin [PMID 32959892]; lead(0) [PMID 28903495]; ochratoxin A [PMID 29098329]; ozone [PMID 32699268, 32845096]; picoxystrobin [PMID 33512557]; sunitinib [PMID 31533062]; valproic acid [PMID 29154799]; volatile organic compound [PMID 32699268].
ATP2C1 is in a complex with G3BP1.